Relations of Homo sapiens SNORA11 in Comparative Toxicogenomics Database, through Pathway Commons

SNORA11 is affected by Aflatoxin B2 alpha [PMID 30157460]; leflunomide [PMID 28988120].